MNXR99508: Iron transport from ferric-dicitrate via ABC system

Reaction: 2 citrate [side 1] + Fe(3+) [side 1] + ADP [side 1] + phosphate [side 1] = Fe(III)dicitrate [side 2] + ATP [side 1] + H2O [side 1]
Not balanced or not checked. Transport between compartments.

The same reaction in each source database:
- BiGG FE3DCITabc (Iron transport from ferric-dicitrate via ABC system): ADP C10H12N5O10P2 [cytosol] + 2 Citrate [cytosol] + Iron (Fe3+) [cytosol] + H+ [cytosol] + Phosphate [cytosol] = ATP C10H12N5O13P3 [cytosol] + H2O H2O [cytosol] + Fe(III)dicitrate [extracellular]
- BiGG FE3DCITabcpp (Iron transport from ferric-dicitrate via ABC system (periplasm)): ADP C10H12N5O10P2 [cytosol] + 2 Citrate [cytosol] + Iron (Fe3+) [cytosol] + H+ [cytosol] + Phosphate [cytosol] = ATP C10H12N5O13P3 [cytosol] + H2O H2O [cytosol] + Fe(III)dicitrate [periplasm]
- ModelSEED rxn08478 (iron transport from ferric-dicitrate via ABC system (periplasm); FE3DCITabcpp; iron transport from ferric-dicitrate via ABC system): H2O [inside] + ATP [inside] + Fe(III)dicitrate [outside] = ADP [inside] + Phosphate [inside] + 13 H+ [inside] + 2 Citrate [inside] + Fe+3 [inside]
